Kinetic measurements of one enzymatic reaction
Spinacia oleracea: enzyme, PETH (P00455). Source: Association of ferredoxin-NADP+ reductase with NADP(H) specificity and oxidation-reduction properties (PMID 3755438).
  - forward direction

Reaction: Adenosine 2'-phosphate + Ferredoxin-NADP(H) reductase <-> Enzyme-ligand complex (SABIO-RK)